Regulator: nalbuphine
Type: chemical
Organism: Homo sapiens
Identifier: CHEBI:7454

Targets:
nalbuphine (chemical) up-regulates the activity of OPRD1 by chemical activation. PMID 19282177
nalbuphine (chemical) up-regulates the activity of OPRK1 by chemical activation. PMID 9262330
nalbuphine (chemical) up-regulates the activity of OPRM1 by chemical activation. PMID 19282177